Organism: Homo sapiens
Source: PhosphoSitePlus regulatory sites

Modified sites with a known effect (1):
- S304 phosphorylation: KNTKKRHsFTSLTMA | function: molecular association, regulation | process: apoptosis, inhibited | protein binding: RAC1 (induced) | PMID 17535800

Protein: SH3RF1 (SH3 domain containing ring finger 1)
Protein type: Adaptor/scaffold; EC 6.3.2.-; EC 6.3.2.19; Ligase; UBIQUITIN LIGASE; Ubiquitin conjugating system; Ubiquitin ligase
UniProt: Q7Z6J0
